RbkR regulon
Pyrobaculum islandicum DSM 4184, RegPrecise 3

Biological process: Riboflavin biosynthesis
Effector: Flavin mononucleotide
Regulator family: [Other]
Regulator locus tag: Pisl_0940
Regulog: RbkR - Thermoproteales
Regulator type: Transcription factor
Size: 4 genes in 3 operons
Method: comparative genomics reconstruction; positions are relative to the first gene's start codon

Regulated operons:
- ribB. Site: TGTAAACATTAGTTTACA at -51 (score 6.3). Genes: ribB (Pisl_0386): 3,4-dihydroxy-2-butanone 4-phosphate synthase.
- arfB. Site: TGTAAACTTTAGTTTACG at -50 (score 5.9). Genes: arfB (Pisl_0383): Formamide hydrolase.
- arfA-arfC. Site: CGTAAACTAAAGTTTACA at -56 (score 5.9). Genes: arfA (Pisl_0384): GTP cyclohydrolase III (EC 3.5.4.29); arfC (Pisl_0385): 2,5-diamino-6-ribosylamino-4(3H)-pyrimidinone 5'-phosphate reductase.
